Relations of Homo sapiens STX1B in Comparative Toxicogenomics Database, through Pathway Commons

STX1B is affected by 2,2',5,5'-tetrachlorobiphenyl [PMID 36804509]; 2-palmitoylglycerol [PMID 37199045]; acrylamide [PMID 32763439]; benzo[a]pyrene [PMID 22316170, 27901495]; carmustine [PMID 15980968]; dicrotophos [PMID 28302478]; ethylparaben [PMID 37690743]; gold molecular entity [PMID 34973136]; ivermectin [PMID 32959892]; lead(0) [PMID 28903495]; nickel sulfate [PMID 16780908]; paracetamol [PMID 26690555, 33387578]; pesticide [PMID 30248838]; silicon dioxide [PMID 25895662]; tris(2-butoxyethyl) phosphate [PMID 29024780]; urethane [PMID 28818685].